MNXR137329: Acyl-coenzyme A oxidase

Reaction: hexanoyl-CoA (MNXM1103616) + O2 (MNXM735438) = trans-delta2-hexaenoyl-CoA (MNXM13137) + H2O2 (MNXM732620)
Not balanced or not checked.
Compounds:
- hexanoyl-CoA (MNXM1103616; chebi:62620), C27H42N7O17P3S, charge -4, SMILES CCCCCC(=O)SCCNC(=O)CCNC(=O)[C@H](O)C(C)(C)COP(=O)([O-])OP(=O)([O-])OC[C@H]1O[C@@H](N2C=NC3=C2N=CN=C3N)[C@H](O)[C@@H]1OP(=O)([O-])[O-]
- O2 (MNXM735438; chebi:15379), O2, charge 0, SMILES O=O
- trans-delta2-hexaenoyl-CoA (MNXM13137; seedM:cpd16851)
- H2O2 (MNXM732620; chebi:16240), H2O2, charge 0, SMILES [H]OO[H]

The same reaction in each source database:
- ModelSEED rxn13068 (Acyl-coenzyme A oxidase; POX1_7): O2 + 2 H+ + Hexanoyl-CoA = H2O2 + trans-delta2-hexaenoyl-CoA
